RRT8, Rrt8p (Saccharomyces cerevisiae S288c)
============================================

Lipid-related gene in the LIPID MAPS Proteome Database (LMP006962). Gene ID 854109. UniProt Q08219.

Synonyms: -
Disruption Phenotype: A combined deletion of the LDS proteins RRT8, LDS1 and LDS2 fails to incorporate dityrosine and another yet uncharacterized component in the outer spore wall
Disruption Phenotype: A combined deletion of the LDS proteins RRT8, LDS1 and LDS2 fails to incorporate dityrosine and another yet uncharacterized component in the outer spore wall. {ECO:0000269 PubMed:23966878}.
Function: Involved in spore wall assembly (PubMed:23966878). May be involved in the modulation of rDNA transcription (PubMed:19270272). {ECO:0000269 PubMed:19270272, ECO:0000269 PubMed:23966878}.
Similarity: Belongs to the LDS family
Similarity: Belongs to the LDS family. {ECO:0000305}.
Subcellular Location: Prospore membrane {ECO:0000269 PubMed:23966878}; Multi-pass membrane protein {ECO:0000255}. Lipid droplet {ECO:0000269 PubMed:14562095}. Spore wall {ECO:0000269 PubMed:23966878}. Note=Localizes to the ascal side of growing prospore membranes in mid-meiosis II and to the spore wall in post-meiotic cells. Localizes to a specific subset of lipid droplets associated with the exterior surface of the spore throughout spore wall formation. {ECO:0000269 PubMed:23966878}.
Subcellular Location: Prospore membrane ; Multi-pass membrane protein {ECO:0000255}. Lipid droplet . Spore wall . Note=Localizes to the ascal side of growing prospore membranes in mid-meiosis II and to the spore wall in post-meiotic cells. Localizes to a specific subset of lipid droplets associated with the exterior surface of the spore throughout spore wall formation
GO process: ascospore wall assembly (IMP)
GO component: ascospore wall (IDA); integral component of membrane (IEA); lipid particle (IEA); prospore membrane (IDA)